G-Protein-Coupled Receptor and Ion Channel Genes Used by Influenza Virus for Replication
G-Protein-Coupled Receptor and Ion Channel Genes Used by Influenza Virus for Replication. Nichole Orr-Burks, et al. J Virol. 2021 May;95(9):e02410-20. PMC8104092, F5

Gαisignaling pathway generated by IPA. The ADORA1, AGTR1, HTR1B, and PYR12 genes were associated with Gαisignaling by IPA. AC, adenylyl cyclase; cAMP, cyclic AMP; PKA, protein kinase A; RGS, regulators of G protein signaling; CAV1, Caveolin-1; RAP1GAP, RAP1 GTPase-activating protein; RAP1A, Ras-related protein Rap-1A; RALGEF, Ras-like small GTPase; RAL, Ras-like protein; SRC, Src protein kinase; STAT3, signal transducer and activator of transcription 3; GRB2, growth factor receptor-bound protein 2; SHC, adaptor protein; SOS, guanine nucleotide exchange protein; c-RAF, RAF proto-oncogene serine/threonine-protein kinase; ERK 1/2, extracellular signal-regulated kinase.

Text mining of the figure suggests these Homo sapiens genes: RAP1GAP, CAV1, SRC, STAT3, GRB2
